Relations of Homo sapiens CDCA7L in Comparative Toxicogenomics Database, through Pathway Commons
This database curates links between chemicals and genes. Its gene-to-gene pairs are inferred by rule, often only because both genes are linked to the same chemical, so the cited papers may not show a direct effect.

CDCA7L has its expression controlled by INS [PMID 28628672]; NOG [PMID 27188386].
CDCA7L is affected by 3-isobutyl-1-methyl-7H-xanthine [PMID 28628672]; Aflatoxin B2 alpha [PMID 30157460]; Arsenic [PMID 25304211]; CGP 52608 [PMID 28238834]; Copper [PMID 20971185]; Enterolactone [PMID 19167446]; N(alpha)-methyl-L-tryptophan [PMID 31054353]; Resveratrol [PMID 19167446]; acrolein [PMID 32699268]; acrylamide [PMID 32763439]; aflatoxin B1 [PMID 20106945, 22100608, 30157460]; all-trans-retinoic acid [PMID 17218384, 21934132, 23724009, 33167477]; alpha-pinene [PMID 32699268]; aristolochic acid A [PMID 33212167]; azathioprine [PMID 22623647]; benzo[a]pyrene [PMID 20064835, 32234424]; bisphenol A [PMID 27685785, 31601247]; bisphenol F [PMID 28628672]; cadmium dichloride [PMID 26472689]; calcitriol [PMID 21592394]; cobalt dichloride [PMID 19320972]; copper(II) sulfate [PMID 19549813]; coumarin [PMID 35688186]; coumestrol [PMID 19167446]; cycloheximide [PMID 31285264].
CDCA7L is affected by cyclosporin A [PMID 20106945]; dexamethasone [PMID 28628672]; dorsomorphin [PMID 27188386]; entinostat [PMID 26272509, 27188386]; indometacin [PMID 28628672]; lead(0) [PMID 19921347]; methylmercury chloride [PMID 28001369]; ozone [PMID 32699268]; potassium chromate [PMID 22714537]; quercetin [PMID 21632981]; sodium arsenite [PMID 29301061]; testosterone [PMID 21592394]; thapsigargin [PMID 22378314]; trichostatin A [PMID 24935251, 26272509, 27188386]; triclosan [PMID 30510588]; troglitazone [PMID 19140230]; tunicamycin [PMID 22378314]; urethane [PMID 28818685]; valproic acid [PMID 23179753, 24383497, 25979313, 26272509, 27188386, 28001369]; volatile organic compound [PMID 32699268]; vorinostat [PMID 27188386].
CDCA7L is in a complex with RORA.